RGS2-AS1 (Homo sapiens): relations recorded in Comparative Toxicogenomics Database

RGS2-AS1 is affected by Lactic Acid [PMID 30851411].